Hoxb4 (MGI:MGI:96185)
Organism: Mus musculus
Type: Gene Ontology causal activity model

Annotated activities:
- Hoxb4 has DNA binding [PMID 7911971]
- Hoxb4 acts causally upstream of or within anterior/posterior pattern specification (occurs in vertebral column) [PMID 10885747]
- Hoxb4 acts causally upstream of or within embryonic skeletal system morphogenesis [PMID 10885747]
- Hoxb4 acts causally upstream of or within negative regulation of transcription by RNA polymerase II [PMID 8649375]
- Hoxb4 acts causally upstream of or within anterior/posterior pattern specification (occurs in cervical vertebra) [PMID 7628700]
- Hoxb4 acts causally upstream of or within bone marrow development (results in development of bone marrow) [PMID 14962901]
- Hoxb4 acts causally upstream of or within cell population proliferation (occurs in bone marrow; acts on population of hematopoietic stem cell) [PMID 14962901]
- Hoxb4 acts causally upstream of or within spleen development (results in development of spleen) [PMID 14962901]
- Hoxb4 acts causally upstream of or within cell population proliferation (occurs in spleen; acts on population of hematopoietic stem cell) [PMID 14962901]
- Hoxb4 acts causally upstream of or within hemopoiesis (results in development of spleen) [PMID 14962901]
- Hoxb4 acts causally upstream of or within skeletal system morphogenesis [PMID 9012503]
- Hoxb4 acts causally upstream of or within anterior/posterior pattern specification (occurs in C1 vertebra) [PMID 9012503]
- Hoxb4 acts causally upstream of or within anterior/posterior pattern specification (occurs in C2 vertebra) [PMID 9012503]
- Hoxb4 acts causally upstream of or within hemopoiesis (results in development of bone marrow) [PMID 14962901]
- Hoxb4 acts causally upstream of or within morphogenesis of an epithelial sheet [PMID 11518511]
- Hoxb4 acts causally upstream of or within definitive hemopoiesis (occurs in bone marrow) [PMID 17761289]
- Hoxb4 acts causally upstream of or within somatic stem cell division [PMID 12717450]